Left side:
- (2E)-N-(octanoyl)-2-dehydrotyrosine [(2E)-N-(octanoyl)-2-dehydrotyrosine(1-)]: CHEBI:747706; formula C17H22NO4, charge -1
- ATP [ATP(4−)]: CHEBI:30616; formula C10H12N5O13P3, charge -4; SMILES Nc1ncnc2c1ncn2[C@@H]1O[C@H](COP(=O)([O-])OP(=O)([O-])OP(=O)([O-])[O-])[C@@H](O)[C@H]1O
Right side:
- (E)-heptyltyrazolone: CHEBI:747660; formula C17H21NO3, charge 0
- AMP [adenosine 5'-monophosphate(2−)]: CHEBI:456215; formula C10H12N5O7P, charge -2; SMILES Nc1ncnc2c1ncn2[C@@H]1O[C@H](COP(=O)([O-])[O-])[C@@H](O)[C@H]1O
- diphosphate [diphosphate(3−)]: CHEBI:33019; formula HO7P2, charge -3; SMILES O=P([O-])([O-])OP(=O)([O-])O
Status: approved, chemically balanced.

Literature: PMID:34099916

These participants make up RHEA:88543: (2E)-N-(octanoyl)-2-dehydrotyrosine + ATP = (E)-heptyltyrazolone + AMP + diphosphate
Specific form of: a (2E)-N-acyl-2-dehydrotyrosine + ATP = an (E)-alkyltyrazolone + AMP + diphosphate (RHEA:88263)
